MNXR156715: Exchange of AspGluPro

Reaction: Aspartyl-Glutamyl-Proline (MNXM744649) [side 1] = Aspartyl-Glutamyl-Proline (MNXM744649) [side 2]
Mass and charge balanced. Transport between compartments.
Compounds:
- Aspartyl-Glutamyl-Proline (MNXM744649; biggM:aspglupro), C14H19N3O8, charge -2, SMILES N[C@H](CC(=O)[O-])C(=O)NC(CCC(=O)[O-])C(=O)N1CCCC1C(=O)O

The same reaction in each source database:
- BiGG EX_aspglupro_e (Exchange of AspGluPro): Aspartyl-Glutamyl-Proline [model boundary] = Aspartyl-Glutamyl-Proline [extracellular]
